Regulon: T-box(Ala) regulon
Species: Lactobacillus brevis ATCC 367
Database: RegPrecise 3
Biological process: Amino acid metabolism
Effector: Ala-tRNA
Regulator family: RF00230
Regulog: T-box(Ala) - Lactobacillaceae
Regulator type: RNA regulatory element
Size: 1 genes in 1 operons
Method: comparative genomics reconstruction; positions are relative to the first gene's start codon

Regulated operons:
Operon alaS
  Element: TATTTCAATAATATA... at -237 (score 54.9)
  alaS (LVIS_1223): Alanyl-tRNA synthetase (EC 6.1.1.7)
